UGT1A1, UDP glucuronosyltransferase 1 family, polypeptide A1 (Macaca mulatta)
============================================================

Lipid-related gene in the LIPID MAPS Proteome Database (LMP014993). Gene ID 574210. UniProt Q95KM4.

Alternate names: UDP-glucuronosyltransferase 1-1; UDP-glucuronosyltransferase UGT1A01;
Map Location: chromosome:12
Similarity: Belongs to the UDP-glycosyltransferase family.
KEGG pathways: Ascorbate and aldarate metabolism; Chemical carcinogenesis; Drug metabolism - cytochrome P450; Drug metabolism - other enzymes; Glucuronate pathway (uronate pathway); Metabolic pathways; Metabolism of xenobiotics by cytochrome P450; Pentose and glucuronate interconversions; Porphyrin and chlorophyll metabolism; Retinol metabolism; Starch and sucrose metabolism; Steroid hormone biosynthesis
GO function: glucuronosyltransferase activity (IDA)
Domains: UDP-glucuronosyl/UDP-glucosyltransferase